Curated chemical-gene interactions, Comparative Toxicogenomics Database
Organism: Homo sapiens

The compound results in decreased activity of protein:
- CAT, GSR (PMID 31125207)

Interactions in context:
- 6-hydroxy-2,5,7,8-tetramethylchroman-2-carboxylic acid inhibits the reaction [the compound results in decreased activity of CAT protein] (PMID 31125207)
- Plant Extracts inhibits the reaction [the compound results in decreased activity of CAT protein] (PMID 31125207)
- 6-hydroxy-2,5,7,8-tetramethylchroman-2-carboxylic acid inhibits the reaction [the compound results in decreased activity of GSR protein] (PMID 31125207)
- Plant Extracts inhibits the reaction [the compound results in decreased activity of GSR protein] (PMID 31125207)

Effects on cell and tissue processes:
- 6-hydroxy-2,5,7,8-tetramethylchroman-2-carboxylic acid inhibits the reaction [the compound results in increased glutathione metabolic process], in Neural Stem Cells, Cell Line, Tumor (PMID 31125207)
- 6-hydroxy-2,5,7,8-tetramethylchroman-2-carboxylic acid inhibits the reaction [[the compound results in increased glutathione metabolic process] which results in decreased abundance of Glutathione], in Neural Stem Cells, Cell Line, Tumor (PMID 31125207)
- the compound results in increased glutathione metabolic process, in Neural Stem Cells, Cell Line, Tumor (PMID 31125207)
- [the compound results in increased glutathione metabolic process] which results in decreased abundance of Glutathione, in Neural Stem Cells, Cell Line, Tumor (PMID 31125207)
- Plant Extracts inhibits the reaction [the compound results in increased glutathione metabolic process], in Neural Stem Cells, Cell Line, Tumor (PMID 31125207)
- Plant Extracts inhibits the reaction [[the compound results in increased glutathione metabolic process] which results in decreased abundance of Glutathione], in Neural Stem Cells, Cell Line, Tumor (PMID 31125207)
- 6-hydroxy-2,5,7,8-tetramethylchroman-2-carboxylic acid inhibits the reaction [the compound results in increased lipid oxidation], in Neural Stem Cells, Cell Line, Tumor (PMID 31125207)
- 6-hydroxy-2,5,7,8-tetramethylchroman-2-carboxylic acid inhibits the reaction [[the compound results in increased lipid oxidation] which results in increased abundance of Thiobarbituric Acid Reactive Substances], in Neural Stem Cells, Cell Line, Tumor (PMID 31125207)
- the compound results in increased lipid oxidation, in Neural Stem Cells, Cell Line, Tumor (PMID 31125207)
- [the compound results in increased lipid oxidation] which results in increased abundance of Thiobarbituric Acid Reactive Substances, in Neural Stem Cells, Cell Line, Tumor (PMID 31125207)
- Plant Extracts inhibits the reaction [the compound results in increased lipid oxidation], in Neural Stem Cells, Cell Line, Tumor (PMID 31125207)
- Plant Extracts inhibits the reaction [[the compound results in increased lipid oxidation] which results in increased abundance of Thiobarbituric Acid Reactive Substances], in Neural Stem Cells, Cell Line, Tumor (PMID 31125207)
- the compound results in increased negative regulation of cell population proliferation, in Neural Stem Cells, Cell Line, Tumor (PMID 31125207)
- Plant Extracts inhibits the reaction [the compound results in increased negative regulation of cell population proliferation], in Neural Stem Cells, Cell Line, Tumor (PMID 31125207)
- 6-hydroxy-2,5,7,8-tetramethylchroman-2-carboxylic acid inhibits the reaction [the compound results in increased negative regulation of glutathione peroxidase activity], in Neural Stem Cells, Cell Line, Tumor (PMID 31125207)
- the compound results in increased negative regulation of glutathione peroxidase activity, in Neural Stem Cells, Cell Line, Tumor (PMID 31125207)
- Plant Extracts inhibits the reaction [the compound results in increased negative regulation of glutathione peroxidase activity], in Neural Stem Cells, Cell Line, Tumor (PMID 31125207)
- 6-hydroxy-2,5,7,8-tetramethylchroman-2-carboxylic acid inhibits the reaction [the compound results in increased negative regulation of superoxide dismutase activity], in Neural Stem Cells, Cell Line, Tumor (PMID 31125207)
- the compound results in increased negative regulation of superoxide dismutase activity, in Neural Stem Cells, Cell Line, Tumor (PMID 31125207)
- Plant Extracts inhibits the reaction [the compound results in increased negative regulation of superoxide dismutase activity], in Neural Stem Cells, Cell Line, Tumor (PMID 31125207)
- 6-hydroxy-2,5,7,8-tetramethylchroman-2-carboxylic acid inhibits the reaction [the compound results in increased positive regulation of reactive oxygen species biosynthetic process], in Neural Stem Cells, Cell Line, Tumor (PMID 31125207)
- the compound results in increased positive regulation of reactive oxygen species biosynthetic process, in Neural Stem Cells, Cell Line, Tumor (PMID 31125207)
- Plant Extracts inhibits the reaction [the compound results in increased positive regulation of reactive oxygen species biosynthetic process], in Neural Stem Cells, Cell Line, Tumor (PMID 31125207)

Compound: Fenton's reagent (MeSH C045076)
